Association between human TLRs and adaptors determine each TLR-specific signaling pathway
Role of Toll-like Receptors in Adjuvant-Augmented Immune Therapies. Tsukasa Seya, et al. Evid Based Complement Alternat Med. 2006 Mar;3(1):31-38. PMC1375233, F2

Association between human TLRs and adaptors determine each TLR-specific signaling pathway. Topology of the adaptor proteins in the TIR domains of TLR2, TLR3 and TLR4 is shown in the schema. The complex consisting of each TIR and adaptors delivers TLR signaling to activate NF-κB and the IFN-β promoter (IRF-3). In pDC, activation of TLR7 or 9 happens to activate IRF-7 in a MyD88-dependent way followed by induction of IFN-α. Representative ligands of TLRs are shown on the top.

Possible Homo sapiens genes, matched automatically to the figure's text: TLR9, TLR7, TLR2, TLR4, TLR3, TLR5, TIRAP, MAL, MYD88, TRAF6, IRF3, ATF2
